Genome-Wide Transcriptional Response of Silkworm (Bombyx mori) to Infection by the Microsporidian Nosema bombycis
Genome-Wide Transcriptional Response of Silkworm (Bombyx mori) to Infection by the Microsporidian Nosema bombycis . Zhengang Ma, et al. PLoS One. 2013;8(12):e84137. PMC3875524, F4

(A) Observation of silkworm infected by N. bombycis at 8 dpi. Cont: Uninfected silkworm larvae. Exp: Silkworm oral infected by N. bombycis spores. (B)The expression pattern for each gene is indicated near the gene name and the probe ID of BmMDB is shown aside. Diagram of the pathway is referenced from Daojun Cheng, 2008. See for a detailed view of the cluster ratios.
